Reaction: APS:ATP adenylyltransferase
KEGG reaction R01618

Equation
Adenylyl sulfate + ATP <=> Sulfate + P1,P4-Bis(5'-adenosyl)tetraphosphate

Compounds
ATP (C00002, C10H16N5O13P3)
Sulfate (C00059, H2SO4)
Adenylyl sulfate (C00224, C10H14N5O10PS)
P1,P4-Bis(5'-adenosyl)tetraphosphate (C01260, C20H28N10O19P4)

Substrate-product pairs
ATP / P1,P4-Bis(5'-adenosyl)tetraphosphate (RC00002)
Adenylyl sulfate / P1,P4-Bis(5'-adenosyl)tetraphosphate (RC02795)
Sulfate / Adenylyl sulfate (RC02809)

Pathways
Purine metabolism (map00230)
Metabolic pathways (map01100)

Enzymes
ATP adenylyltransferase (EC 2.7.7.53)

Orthologs
sulfate adenylyltransferase (ADP) / ATP adenylyltransferase (APA1_2, K00988): budding yeast APA1, APA2
ATP adenylyltransferase (K19710)

References
Guranowski A et al. Synthesis of diadenosine 5',5'''-P1,P4-tetraphosphate (AppppA) from adenosine 5'-phosphosulfate and adenosine 5'-triphosphate catalyzed by yeast AppppA phosphorylase. Biochemistry 27:2959-64 (1988) PMID:2840953
